Curated chemical-gene interactions, Comparative Toxicogenomics Database
Organism: Bos taurus

Interactions in context:
- ABCG2 protein results in increased transport of the compound (PMID 24389113)
- albendazole sulfoxide inhibits the reaction [ABCG2 protein results in increased transport of the compound] (PMID 24389113)
- monepantel inhibits the reaction [ABCG2 protein results in increased transport of the compound] (PMID 24389113)
- monepantel sulfone inhibits the reaction [ABCG2 protein results in increased transport of the compound] (PMID 24389113)
- triclabendazole sulfoxide inhibits the reaction [ABCG2 protein results in increased transport of the compound] (PMID 24389113)

Compound: bisbenzimide ethoxide trihydrochloride (MeSH C017807)
